# fucR regulon

Organism: Escherichia coli K-12 MG1655
Source: CoryneRegNet 7

Activated targets (7):
Operon starting at b2801
  - fucI (b2802), L-fucose isomerase: experimental (RegulonDB)
  - fucR (b2805), DNA-binding transcriptional activator FucR: experimental (RegulonDB)
  - fucP (b2801), L-fucose:H(+) symporter: experimental (RegulonDB)
  - fucK (b2803), L-fuculokinase: experimental (RegulonDB)
  - fucU (b2804), L-fucose mutarotase: experimental (RegulonDB)
Operon starting at b2800
  - fucA (b2800), L-fuculose-phosphate aldolase: experimental (RegulonDB)
  - fucO (b2799), L-1,2-propanediol oxidoreductase: experimental (RegulonDB)

Regulator gene: b2805, DNA-binding transcriptional activator FucR
